MNXR150163: R08162

Reaction: (9Z)-hexadecenoate + ACP = palmitoleoyl-[acyl-carrier protein] + H2O
Not balanced or not checked.
Compounds:
- (9Z)-hexadecenoate (MNXM1107900; chebi:32372), C16H29O2, charge -1, SMILES CCCCCC/C=C\CCCCCCCC(=O)[O-]
- ACP (MNXM740696; seedM:cpd11493)
- palmitoleoyl-[acyl-carrier protein] (MNXM997; chebi:76518), C16H29OS*, charge 0, SMILES [*]SC(=O)CCCCCCC/C=C\CCCCCC
- H2O (WATER; mnx:WATER), H2O, charge 0, SMILES [H]O[H]
EC numbers: 3.1.2.-; 3.1.2.14 (oleoyl-[acyl-carrier-protein] hydrolase)

The same reaction in each source database:
- ModelSEED rxn11699 (R08162; hexadecenoyl-[acyl-carrier protein] hydrolase): H2O + hexadecenoyl-[acyl-carrier protein] = H+ + Palmitoleic acid + ACP
